Ligand: MRT67307
Type: synthetic organic

Targets:
inhibitor of nuclear factor kappa B kinase subunit epsilon [IKBKE] (inhibitor, inhibition; pIC50 6.8; human; PMID 21138416)
TANK binding kinase 1 [TBK1] (inhibitor, inhibition, selective; pIC50 7.7; human; PMID 21138416)